MNXR153001: adenylylsulfate reductase thioredoxin dependent

Reaction: adenosine 5'-phosphosulfate (MNXM1103086) + a reduced thioredoxin (MNXM741335) = 2 H(+) (MNXM1) + sulfite (MNXM726339) + AMP (MNXM728294) + an oxidized thioredoxin (MNXM729078)
Mass and charge balanced.
EC numbers: 1.8.4.10 (adenylyl-sulfate reductase (thioredoxin))

The same reaction in each source database:
- MetaCyc RXN-12019 (adenylylsulfate reductase thioredoxin dependent): sulfite + AMP + an oxidized thioredoxin + 2 H+ <= adenosine 5'-phosphosulfate + a reduced thioredoxin
